EC 1.3.8.7: medium-chain acyl-CoA dehydrogenase (BRENDA) (part 3 of 4)
Reaction: a medium-chain acyl-CoA + electron-transfer flavoprotein = a medium-chain trans-2,3-dehydroacyl-CoA + reduced electron-transfer flavoprotein

Nishina, Y.; Sato, K.; Tamaoki, H.; Tanaka, T.; Setoyama, C.; Miura, R.; Shiga, K. Molecular mechanism of the drop in the pKa of a substrate analog bound to medium-chain acyl-CoA dehydrogenase: implications for substrate activation (2003), J. Biochem., 134, 835-842.
Organisms: Sus scrofa
Cofactors: 7,8-dichloro-FAD (artificial cofactor reconstituted into the enzyme. The flavin ring itself affects the pKa value of the ligand via a charge-transfer interaction with the ligand. Interaction between the ligand and the flavin ring also serves to lower the pKa of the ligand, in addition to the hydrogen bonds at C(1)=O of the ligand); 8-amino-FAD (artificial cofactor reconstituted into the enzyme. The flavin ring itself affects the pKa value of the ligand via a charge-transfer interaction with the ligand. Interaction between the ligand and the flavin ring also serves to lower the pKa of the ligand, in addition to the hydrogen bonds at C(1)=O of the ligand); 8-chloro-FAD (artificial cofactor reconstituted into the enzyme. The flavin ring itself affects the pKa value of the ligand via a charge-transfer interaction with the ligand. Interaction between the ligand and the flavin ring also serves to lower the pKa of the ligand, in addition to the hydrogen bonds at C(1)=O of the ligand); 8-cyano-FAD (artificial cofactor reconstituted into the enzyme. The flavin ring itself affects the pKa value of the ligand via a charge-transfer interaction with the ligand. Interaction between the ligand and the flavin ring also serves to lower the pKa of the ligand, in addition to the hydrogen bonds at C(1)=O of the ligand); 8-methoxy-FAD (artificial cofactor reconstituted into the enzyme. The flavin ring itself affects the pKa value of the ligand via a charge-transfer interaction with the ligand. Interaction between the ligand and the flavin ring also serves to lower the pKa of the ligand, in addition to the hydrogen bonds at C(1)=O of the ligand); ribityl-2'-deoxy-8-chloro-FAD (artificial cofactor reconstituted into the enzyme. The flavin ring itself affects the pKa value of the ligand via a charge-transfer interaction with the ligand. Interaction between the ligand and the flavin ring also serves to lower the pKa of the ligand, in addition to the hydrogen bonds at C(1)=O of the ligand); ribityl-2'-deoxy-8-cyano-FAD (artificial cofactor reconstituted into the enzyme. The flavin ring itself affects the pKa value of the ligand via a charge-transfer interaction with the ligand. Interaction between the ligand and the flavin ring also serves to lower the pKa of the ligand, in addition to the hydrogen bonds at C(1)=O of the ligand)
Source tissue: kidney
Names used: MCAD

Katagiri, H.; Asano, T.; Yamada, T.; Aoyama, T.; Fukushima, Y.; Kikuchi, M.; Kodama, T.; Oka, Y. Acyl-coenzyme A dehydrogenases are localized on GLUT4-containing vesicles via association with insulin-regulated aminopeptidase in a manner dependent on its dileucine motif (2002), Mol. Endocrinol., 16, 1049-1059.
Organisms: Mus musculus
Localisation: vesicle (localized on GLU4-containing vesicles via association with insulin-regulated aminopeptidase in a manner dependent on its dileucine motif and plays a role in retention of GLUT4-containing vesicles to an intracellular compartment)
Source tissue: adipocyte; muscle; NIH-3T3 cell (3T3-L1 fibroblast)
Names used: LCAD; MCAD

Zeng, J.; Li, D. Expression and purification of His-tagged rat mitochondrial medium-chain acyl-CoA dehydrogenase wild-type and Arg256 mutant proteins (2004), Protein Expr. Purif., 37, 472-478.
Organisms: Rattus norvegicus
Natural substrates and products: key enzyme for the beta-oxidation of fatty acids
Substrates and products: octanoyl-CoA + phenazine methosulfate + 2,6-dichloroindophenol -> 2-octenoyl-CoA + reduced acceptor
Cofactors: FAD
KM: 0.0023 mM for octanoyl-CoA (wild-type enzyme); 0.0082 mM for octanoyl-CoA (mutant enzyme R256K)
kcat: 0.071 s-1 for octanoyl-CoA (mutant enzyme R256K); 3.2 s-1 for octanoyl-CoA (wild-type enzyme)
Specific activity: 4 µmol/min/mg
Localisation: mitochondrion
Source tissue: liver
Variants: R256K (3.6fold increase in Km-value for octanoyl-CoA, 45fold decrease in turnovernumber with octanoyl-CoA compared to wild-type enzyme)
Subunits: x * 43000, SDS-PAGE
Molecular weight: 43000 Da (x * 43000, SDS-PAGE)
Storage: -80°C, stable for at least 3 months, wild-type enzyme, mutant enzymes R256A, R256K, R256Q and R256E; 4°C, 1 week without significant change of activity, His-tagged protein
Cloning: overexpression in Escherichia coli
Purification: recombinant enzyme

Froemming, M.K.; Sames, D. Fluoromorphic Substrates for fatty acid metabolism: Highly sensitive probes for mammalian medium-chain acyl-CoA dehydrogenase (2006), Angew. Chem., 45, 637-642.
Organisms: Rattus norvegicus, Sus scrofa
Substrates and products: acts on a wide range of chain lengths (C16-C4) [Rattus norvegicus, Sus scrofa]; octanoyl-CoA + acceptor -> 2-octenoyl-CoA + reduced acceptor [Rattus norvegicus, Sus scrofa]
KM: 0.0023 mM for octanoyl-CoA [Sus scrofa]; 0.004 mM for octanoyl-CoA [Rattus norvegicus]
kcat: 19.6 s-1 for octanoyl-CoA [Sus scrofa]; 35.7 s-1 for octanoyl-CoA [Rattus norvegicus]
Source tissue: liver [Rattus norvegicus]
Application: development of fluorogenic and fluoromorphic probes for the enzyme as indicators for selective and sensetive detection of MCAD activity in tissue homogenates [Rattus norvegicus, Sus scrofa]
Names used: general ACAD [Rattus norvegicus, Sus scrofa]; MCAD [Rattus norvegicus, Sus scrofa]; medium-chain acyl-CoA dehydrogenase [Rattus norvegicus, Sus scrofa]

Zeng, J.; Deng, G.; Yu, W.; Li, D. Inactivation of medium-chain acyl-CoA dehydrogenase by oct-4-en-2-ynoyl-CoA (2006), Bioorg. Med. Chem. Lett., 16, 1445-1448.
Organisms: Rattus norvegicus
Substrates and products: octanoyl-CoA + phenazine methosulfate + 2,6-dichloroindophenol -> 2-octenoyl-CoA + reduced acceptor
Cofactors: FAD (is not the target of the inhibitor)
Inhibitors (-): not inhibited by trans-2,trans-4-octadienoyl-CoA and oct-2-en-4-ynoyl-CoA; oct-4-en-2-ynoyl-CoA (irreversible inhibitor, active-site directed, enzyme protected by 2-octenoyl-CoA)
Ki: 0.011 mM for oct-4-en-2-ynoyl-CoA
Localisation: mitochondrion
Application: medicine (inhibitor may become a lead for further development for treating non-insulin-dependent diabetes mellitus)
Names used: MCAD; medium chain-specific acyl-CoA oxidase

Ensenauer, R.; He, M.; Willard, J.M.; Goetzman, E.S.; Corydon, T.J.; Vandahl, B.B.; Mohsen, A.W.; Isaya, G.; Vockley, J. Human acyl-CoA dehydrogenase-9 plays a novel role in the mitochondrial beta-oxidation of unsaturated fatty acids (2005), J. Biol. Chem., 280, 32309-32316.
Organisms: Homo sapiens
Substrates and products: (4Z,7Z,10Z,13Z,16Z,19Z)-4,7,10,13,16,19-docosahexaenoyl-CoA + oxidized electron transfer flavoprotein -> ? + reduced electron transfer flavoprotein; (5Z,8Z,11Z,14Z,17Z) -5,8,11,14,17-icosapentaenoyl-CoA + oxidized electron transfer flavoprotein -> ? + reduced electron transfer flavoprotein; 2,6-dimethylheptanoyl-CoA + oxidized electron transfer flavoprotein -> ? + reduced electron transfer flavoprotein; 4,8,12-trimethyltridecanoyl-CoA + oxidized electron transfer flavoprotein -> ? + reduced electron transfer flavoprotein; arachidonoyl-CoA + oxidized electron transfer flavoprotein -> ? + reduced electron transfer flavoprotein; arachidoyl-CoA + oxidized electron transfer flavoprotein -> ? + reduced electron transfer flavoprotein; decanoyl-CoA + electron transfer flavoprotein -> (2E)-2-decenoyl-CoA + reduced electron transfer flavoprotein; docosanoyl-CoA + oxidized electron transfer flavoprotein -> ? + reduced electron transfer flavoprotein; elaidoyl-CoA + oxidized electron transfer flavoprotein -> ? + reduced electron transfer flavoprotein; heptadecanoyl-CoA + oxidized electron transfer flavoprotein -> ? + reduced electron transfer flavoprotein; hexanoyl-CoA + electron transfer flavoprotein -> (2E)-2-hexenoyl-CoA + reduced electron transfer flavoprotein; lauroyl-CoA + oxidized electron transfer flavoprotein -> ? + reduced electron transfer flavoprotein; linoleoyl-CoA + oxidized electron transfer flavoprotein -> ? + reduced electron transfer flavoprotein; myristoleoyl-CoA + oxidized electron transfer flavoprotein -> ? + reduced electron transfer flavoprotein; myristoyl-CoA + oxidized electron transfer flavoprotein -> ? + reduced electron transfer flavoprotein; nonanoyl-CoA + oxidized electron transfer flavoprotein -> ? + reduced electron transfer flavoprotein; octanoyl-CoA + oxidized electron transfer flavoprotein -> ? + reduced electron transfer flavoprotein; oleoyl-CoA + oxidized electron transfer flavoprotein -> ? + reduced electron transfer flavoprotein; palmitoleoyl-CoA + oxidized electron transfer flavoprotein -> ? + reduced electron transfer flavoprotein; palmitoyl-CoA + oxidized electron transfer flavoprotein -> ? + reduced electron transfer flavoprotein; pentadecanoyl-CoA + oxidized electron transfer flavoprotein -> ? + reduced electron transfer flavoprotein; stearoyl-CoA + oxidized electron transfer flavoprotein -> ? + reduced electron transfer flavoprotein; undecanoyl-CoA + oxidized electron transfer flavoprotein -> ? + reduced electron transfer flavoprotein
KM: 0.00007 mM for palmitoleoyl-CoA; 0.00021 mM for linoleoyl-CoA; 0.0008 mM for palmitoyl-CoA
Localisation: mitochondrial membrane
Source tissue: muscle
Subunits: dimer (gel filtration, 64800, predicted by 37-amino acid leader peptide cleaved sequentially by two mitochondrial peptidases)
Molecular weight: 119000 Da (gel filtration)
Cloning: expressed in Escherichia coli
Purification: affinity-purified, ca. 95% pure
Application: highly homologous to human very-long-chain acyl-CoA dehydrogenase
Names used: ACAD-9; acyl-CoA dehydrogenase-9

Ruswandi, S.; Kitani, K.; Akimitsu, K.; Tsuge, T.; Shiraishi, T.; Yamamoto, M. Structural analysis of cosmid clone pcAFT-2 carrying AFT10-1 encoding an acyl-CoA dehydrogenase involved in AF-toxin production in the strawberry pathotype of Alternaria alternata (2005), J. Gen. Plant Pathol., 71, 107-116.
Organisms: Alternaria alternata
Variants: AF-toxin I is 55.5% and 97.9% lower in mutant strains 24.1 and 24.1.8, respectively, than in the wild type, AF-toxin II production decreases to almost 70% in strain 24.1 and up to 90% in strain 24.1.8
Application: AFT10-1, which encodes an acyl-CoA dehydrogenase, is involved in the formation of the 9,10-epoxy-8-hydroxy-9-methyl-decatrienoic acid moiety of the host-specific AF-toxin molecule
Names used: acyl-CoA dehydrogenase

Harrison, F.H.; Harwood, C.S. The pimFABCDE operon from Rhodopseudomonas palustris mediates dicarboxylic acid degradation and participates in anaerobic benzoate degradation (2005), Microbiology, 151, 1963-1974.
Organisms: Actinoplanes friuliensis, Rhodopseudomonas palustris
Substrates and products: beta-oxidation enzymes encoded by the pim gene cluster including acyl CoA dehydrogenase are active with medium-chain-length dicarboxylic acids [Rhodopseudomonas palustris]; involved in the formation of unsaturated fatty acid [Actinoplanes friuliensis]
Cofactors: FAD [Actinoplanes friuliensis]
Variants: lipB insertion mutant, zone of growth inhibition around mutant is only ca. 62% of the wild-type inhibition zone indicating a reduced friulimicin production or a modified, less biologically active friulimicin production [Actinoplanes friuliensis]; mutant strain deleted in the pim gene cluster, grows at about half the rate of the wild-type parent when benzoate or pimelate is supplied as the sole carbon source, grows five times more slowly than the wild-type on the C14 dicarboxylic acid tetradecanedioate, but is unimpaired in growth on the C8-fatty acid caprylate [Rhodopseudomonas palustris]
Cloning: cloned on plasmid pEHEX2 and heterologous expression in Streptomyces lividans T7 [Actinoplanes friuliensis]
Application: acyl-CoA dehydrogenase LipB is involved in the introduction of the unusual Dcis3 double bond into the acyl residue of friulimicin [Actinoplanes friuliensis]
Names used: acyl CoA dehydrogenase [Rhodopseudomonas palustris]; acyl-CoA dehydrogenase [Actinoplanes friuliensis]; LipB [Actinoplanes friuliensis]

Maegawa, G.H.; Poplawski, N.K.; Andresen, B.S.; Olpin, S.E.; Nie, G.; Clarke, J.T.; Teshima, I. Interstitial deletion of 1p22.2p31.1 and medium-chain acyl-CoA dehydrogenase deficiency in a patient with global developmental delay (2008), Am. J. Med. Genet. A, 146A, 1581-1586.
Organisms: Homo sapiens
Substrates and products: acyl-CoA + acceptor -> 2,3-dehydroacyl-CoA + reduced acceptor
Source tissue: leukocyte
Variants: A31P (involved in medium chain acyl-CoA dehydrogenase deficiency)
Names used: MCAD; medium-chain acyl-CoA dehydrogenase

Nichols, M.J.; Saavedra-Matiz, C.A.; Pass, K.A.; Caggana, M. Novel mutations causing medium chain acyl-CoA dehydrogenase deficiency: under-representation of the common c.985 A > G mutation in the New York state population (2008), Am. J. Med. Genet. A, 146A, 610-619.
Organisms: Homo sapiens
Substrates and products: acyl-CoA + acceptor -> 2,3-dehydroacyl-CoA + reduced acceptor
Variants: A151T (the mutation is involved in medium chain acyl-CoA dehydrogenase deficiency); A31P (the mutation is involved in medium chain acyl-CoA dehydrogenase deficiency); D79X (the mutation is involved in medium chain acyl-CoA dehydrogenase deficiency); E18K (the mutation is involved in medium chain acyl-CoA dehydrogenase deficiency); G170R (the mutation is involved in medium chain acyl-CoA dehydrogenase deficiency); G285R (the mutation is involved in medium chain acyl-CoA dehydrogenase deficiency); K304E (the mutation is involved in medium chain acyl-CoA dehydrogenase deficiency); L59F (the mutation is involved in medium chain acyl-CoA dehydrogenase deficiency); L73DELTA (the mutation is involved in medium chain acyl-CoA dehydrogenase deficiency); N169D (the mutation is involved in medium chain acyl-CoA dehydrogenase deficiency); P128X (the mutation is involved in medium chain acyl-CoA dehydrogenase deficiency); Q20R (the mutation is involved in medium chain acyl-CoA dehydrogenase deficiency); R123K (the mutation is involved in medium chain acyl-CoA dehydrogenase deficiency); R256S (the mutation is involved in medium chain acyl-CoA dehydrogenase deficiency); T92T (the mutation is involved in medium chain acyl-CoA dehydrogenase deficiency); T96I (the mutation is involved in medium chain acyl-CoA dehydrogenase deficiency); V362V (the mutation is involved in medium chain acyl-CoA dehydrogenase deficiency); Y42H (the mutation is involved in medium chain acyl-CoA dehydrogenase deficiency)
Names used: MCAD; medium chain acyl-CoA dehydrogenase

Gradinaru, R.; Schowen, R.; Ghisla, S. Solvent isotope effects in reactions of human medium-chain acyl-CoA dehydrogenase active site mutants (2007), Biochemistry, 46, 2497-2509.
Organisms: Homo sapiens
Substrates and products: acyl-CoA + acceptor -> 2,3-dehydroacyl-CoA + reduced acceptor; octanoyl-CoA + acceptor -> 2-octenoyl-CoA + reduced acceptor
Cofactors: FAD
Variants: E376G (the rate of dehydrogenation is lowered by approximately 5 orders of magnitude); E376Q (the rate of dehydrogenation is lowered by 4-5 orders of magnitude); E376Q/E99G (the rate of dehydrogenation is lowered by 4-5 orders of magnitude)
Thermal stability: 25 °C (mutant enzyme E376Q is instable at 25°C)
Names used: MCAD; medium-chain acyl-CoA dehydrogenase

Zeng, J.; Liu, Y.; Wu, L.; Li, D. Mutation of Tyr375 to Lys375 allows medium-chain acyl-CoA dehydrogenase to acquire acyl-CoA oxidase activity (2007), Biochim. Biophys. Acta, 1774, 1628-1634.
Organisms: Rattus norvegicus
Substrates and products: acyl-CoA + acceptor -> 2,3-dehydroacyl-CoA + reduced acceptor; hexanoyl-CoA + 2,6-dichloroindophenol -> 2-hexenoyl-CoA + reduced 2,6-dichloroindophenol; octanoyl-CoA + 2,6-dichloroindophenol -> 2-octenoyl-CoA + reduced 2,6-dichloroindophenol (optimal substrate for wild type enzyme)
Cofactors: FAD
KM: 0.00084 mM for octanoyl-CoA (mutant enzyme Y375K, in 50 mM potassium phosphate buffer, pH 7.6); 0.0023 mM for octanoyl-CoA (wild type enzyme, in 50 mM potassium phosphate buffer, pH 7.6); 0.00242 mM for octanoyl-CoA (mutant enzyme Y375F, in 50 mM potassium phosphate buffer, pH 7.6); 0.00684 mM for octanoyl-CoA (mutant enzyme Y375A, in 50 mM potassium phosphate buffer, pH 7.6)
kcat: 0.038 s-1 for octanoyl-CoA (mutant enzyme Y375K, in 50 mM potassium phosphate buffer, pH 7.6); 0.22 s-1 for octanoyl-CoA (mutant enzyme Y375A, in 50 mM potassium phosphate buffer, pH 7.6); 0.37 s-1 for octanoyl-CoA (mutant enzyme Y375F, in 50 mM potassium phosphate buffer, pH 7.6); 3.3 s-1 for octanoyl-CoA (wild type enzyme, in 50 mM potassium phosphate buffer, pH 7.6)
Localisation: mitochondrion
Source tissue: liver
Variants: Y375A (very low acyl-CoA dehydrogenase activity); Y375E (inactive); Y375F (very low acyl-CoA dehydrogenase activity); Y375K (very low acyl-CoA dehydrogenase activity, mutant exhibits acyl-CoA oxidase activity)
Molecular weight: 45000 Da (SDS-PAGE)
Storage: -80°C, 6 months, remains stable
Cloning: expressed in Escherichia coli BL21(DE3) cells
Purification: HiTrap chelating nickel affinity chromatography
Names used: MCAD; medium chain acyl-CoA dehydrogenase

Rennison, J.H.; McElfresh, T.A.; Okere, I.C.; Patel, H.V.; Foster, A.B.; Patel, K.K.; Stoll, M.S.; Minkler, P.E.; Fujioka, H.; Hoit, B.D.; Young, M.E.; Hoppel, C.L.; Chandler, M.P. Enhanced acyl-CoA dehydrogenase activity is associated with improved mitochondrial and contractile function in heart failure (2008), Cardiovasc. Res., 79, 331-340.
Organisms: Rattus norvegicus
Substrates and products: acyl-CoA + acceptor -> 2,3-dehydroacyl-CoA + reduced acceptor; octanoyl-CoA + acceptor -> 2-octenoyl-CoA + reduced acceptor
Activators (+): administration of a high fat diet in heart failure rats increases MCAD activity
Localisation: mitochondrion
Source tissue: heart
Names used: MCAD; medium chain acyl-CoA dehydrogenase

Tran, K.; Banerjee, S.; Li, H.; Noorani, H.Z.; Mensinkai, S.; Dooley, K. Clinical efficacy and cost-effectiveness of newborn screening for medium chain acyl-CoA dehydrogenase deficiency using tandem mass spectrometry (2007), Clin. Biochem., 40, 235-241.
Organisms: Homo sapiens
Substrates and products: acyl-CoA + acceptor -> 2,3-dehydroacyl-CoA + reduced acceptor
Variants: A985G (mutant is involved in medium chain acyl-CoA dehydrogenase deficiency)
Names used: MCAD; medium chain acyl-CoA dehydrogenase

Ho, S.; Lukacs, Z.; Hoffmann, G.F.; Lindner, M.; Wetter, T. Feature construction can improve diagnostic criteria for high-dimensional metabolic data in newborn screening for medium-chain acyl-CoA dehydrogenase deficiency (2007), Clin. Chem., 53, 1330-1337.
Organisms: Homo sapiens
Substrates and products: acyl-CoA + acceptor -> 2,3-dehydroacyl-CoA + reduced acceptor
Names used: MCAD; medium-chain acyl-CoA dehydrogenase

Herrema, H.; Derks, T.G.; van Dijk, T.H.; Bloks, V.W.; Gerding, A.; Havinga, R.; Tietge, U.J.; Mueller, M.; Smit, G.P.; Kuipers, F.; Reijngoud, D.J. Disturbed hepatic carbohydrate management during high metabolic demand in medium-chain acyl-CoA dehydrogenase (MCAD)-deficient mice (2008), Hepatology, 47, 1894-1904.
Organisms: Mus musculus
Substrates and products: acyl-CoA + acceptor -> 2,3-dehydroacyl-CoA + reduced acceptor; hexanoyl-CoA + acceptor -> 2-hexenoyl-CoA + reduced acceptor (100% activity); phenylpropionyl-CoA + acceptor -> ? + reduced acceptor (110% activity)
Localisation: mitochondrion
Source tissue: liver
Names used: MCAD; medium-chain acyl-coenzyme A dehydrogenase

Derks, T.G.; Boer, T.S.; van Assen, A.; Bos, T.; Ruiter, J.; Waterham, H.R.; Niezen-Koning, K.E.; Wanders, R.J.; Rondeel, J.M.; Loeber, J.G.; Ten Kate, L.P.; Smit, G.P.; Reijngoud, D.J. Neonatal screening for medium-chain acyl-CoA dehydrogenase (MCAD) deficiency in the Netherlands: the importance of enzyme analysis to ascertain true MCAD deficiency (2008), J. Inherit. Metab. Dis., 31, 88-96.
Organisms: Homo sapiens
Substrates and products: hexanoyl-CoA + acceptor -> 2-hexenoyl-CoA + reduced acceptor; phenylpropionyl-CoA + acceptor -> ? + reduced acceptor
Localisation: mitochondrion
Source tissue: fibroblast; leukocyte; lymphocyte
Names used: MCAD

Cyriac, J.; Venkatesh, V.; Gupta, C. A fatal neonatal presentation of medium-chain acyl coenzyme a dehydrogenase deficiency (2008), J. Int. Med. Res., 36, 609-610.
Organisms: Homo sapiens
Substrates and products: acyl-CoA + acceptor -> 2,3-dehydroacyl-CoA + reduced acceptor
Source tissue: blood
Variants: K329E (reported to be responsible for medium-chain CoA dehydrogenase deficiency)
Names used: MCAD; medium-chain coenzyme A dehydrogenase

Wilcken, B.; Haas, M.; Joy, P.; Wiley, V.; Chaplin, M.; Black, C.; Fletcher, J.; McGill, J.; Boneh, A. Outcome of neonatal screening for medium-chain acyl-CoA dehydrogenase deficiency in Australia: a cohort study (2007), Lancet, 369, 37-42.
Organisms: Homo sapiens
Substrates and products: acyl-CoA + acceptor -> 2,3-dehydroacyl-CoA + reduced acceptor
Names used: MCAD

Westermann, C.M.; de Sain-van der Velden, M.G.; van der Kolk, J.H.; Berger, R.; Wijnberg, I.D.; Koeman, J.P.; Wanders, R.J.; Lenstra, J.A.; Testerink, N.; Vaandrager, A.B.; Vianey-Saban, C.; Acquaviva-Bourdain, C.; Dorland, L. Equine biochemical multiple acyl-CoA dehydrogenase deficiency (MADD) as a cause of rhabdomyolysis (2007), Mol. Genet. Metab., 91, 362-369.
Organisms: Equus caballus
Substrates and products: phenylpropionyl-CoA + ferricenium hexafluorophosphate -> ? + reduced ferricenium hexafluorophosphate
Source tissue: muscle
Names used: MCAD

Westermann, C.M.; Dorland, L.; Votion, D.M.; de Sain-van der Velden, M.G.; Wijnberg, I.D.; Wanders, R.J.; Spliet, W.G.; Testerink, N.; Berger, R.; Ruiter, J.P.; van der Kolk, J.H. Acquired multiple acyl-CoA dehydrogenase deficiency in 10 horses with atypical myopathy (2008), Neuromuscul. Disord., 18, 355-364.
Organisms: Equus caballus
Substrates and products: phenylpropionyl-CoA + ferricenium hexafluorophosphate -> ? + reduced ferricenium hexafluorophosphate
Localisation: mitochondrion
Source tissue: muscle
Names used: MCAD; medium chain acyl-CoA dehydrogenase

Hsu, H.W.; Zytkovicz, T.H.; Comeau, A.M.; Strauss, A.W.; Marsden, D.; Shih, V.E.; Grady, G.F.; Eaton, R.B. Spectrum of medium-chain acyl-CoA dehydrogenase deficiency detected by newborn screening (2008), Pediatrics, 121, e1108-e1114.
Organisms: Homo sapiens
Substrates and products: acyl-CoA + acceptor -> 2,3-dehydroacyl-CoA + reduced acceptor
Source tissue: blood
Variants: A985G (involved in MCAD deficiency)
Names used: MCAD; medium chain acyl-CoA dehydrogenase

Yokoi, K.; Ito, T.; Maeda, Y.; Nakajima, Y.; Ueta, A.; Nomura, T.; Koyama, N.; Kato, I.; Suzuki, S.; Kurono, Y.; Sugiyama, N.; Togari, H. Acylcarnitine profiles during carnitine loading and fasting tests in a Japanese patient with medium-chain acyl-CoA dehydrogenase deficiency (2007), Tohoku J. Exp. Med., 213, 351-359.
Organisms: Homo sapiens
Substrates and products: acyl-CoA + acceptor -> 2,3-dehydroacyl-CoA + reduced acceptor; n-octanoyl-CoA + acceptor -> 2-octenoyl-CoA + reduced acceptor
Localisation: mitochondrion
Source tissue: lymphocyte
Variants: N396Y (involved in MCAD deficiency with a MCAD activity of 11.2% compared to the wild type enzyme, in combination with the deletion mutation DELTA449-CTGA-452)
Names used: MCAD

Schuck, P.F.; Ferreira, G.d.a..C.; Tonin, A.M.; Viegas, C.M.; Busanello, E.N.; Moura, A.P.; Zanatta, A.; Klamt, F.; Wajner, M. Evidence that the major metabolites accumulating in medium-chain acyl-CoA dehydrogenase deficiency disturb mitochondrial energy homeostasis in rat brain (2009), Brain Res., 1296, 117-126.
Organisms: Rattus norvegicus
Localisation: mitochondrion
Source tissue: brain
Application: medicine (in medium-chain acyl-CoA dehydrogenase deficiency, the affected patients predominantly present high levels of octanoic and decanoic acids and their glycine and carnitine by-products in tissues and body fluids. Treatment of healthy brain mitochondrial preparations with octanoic and decanoic acid markedly increases state 4 respiration and diminishes state 3 respiration as well as the respiratory control ratio, the mitochondrial membrane potential and the matrix NAD(P)H levels. Decanoic acid-elicited increase in oxygen consumption in state 4 respiration is partially prevented by atractyloside. Octanoic and decanoic acid also reduce ADP/O ratio, CCCP-stimulated respiration and the activities of respiratory chain complexes.The major accumulating fatty acids in MCADD may act as uncouplers of oxidative phosphorylation and as metabolic inhibitors. Decanoic acid, but not octanoic acid, provokes a marked mitochondrial swelling and cytochrome c release from mitochondria, reflecting a permeabilization of the inner mitochondrial membrane)

Horn, M.P.; Maeder-Heinemann, G.; Andrey, G.; Largiader, C.R. Mutation screening of the medium-chain acyl-CoA dehydrogenase (MCAD) and the ornithine transcarbamylase (OTC) genes by multiplex PCR amplification and sequencing (2009), Clin. Chem. Lab. Med., 47, 56-59.
Organisms: Homo sapiens
Application: analysis (application of single exon and multiplex PCR protocol for sequencing based mutation screening of medium-chain acyl-CoA dehydrogenase and ornithine transcarbamylase genes. Both protocols give comparable resultswithout any re-design of the PCR primers or other optimization steps)

Ferreira, A.C.; Orlandi, M.P.; Oliveira, V.C.; Malta, F.S.; Caxito, F.A.; Gomes, K.B.; Valadares, E.R.; Godard, A.L. A985G mutation incidence in the medium-chain acyl-CoA dehydrogenase (MCAD) gene in Brazil (2009), Genet. Mol. Res., 8, 487-493.
Organisms: Homo sapiens
Variants: A985G (in the Brazilian population, about 0.41% of individuals are heterozygous for the A985G mutation. The mutant homozygous genotype was not found)
Application: medicine (in the Brazilian population, about 0.41% of individuals are heterozygous for the A985G mutation. The mutant homozygous genotype was not found)

Nishina, Y.; Sato, K.; Tamaoki, H.; Setoyama, C.; Miura, R.; Shiga, K. FT-IR spectroscopic studies on the molecular mechanism for substrate specificity/activation of medium-chain Acyl-CoA dehydrogenase (2009), J. Biochem., 146, 351-357.
Organisms: Sus scrofa
Cofactors: FAD (investigation on the interaction of acyl-CoA with medium-chain acyl-CoA dehydrogenases reconstituted with artificial FADs such as 8-CN-, 7,8-Cl2-, 8-Cl-, 8-OCH3- and 8-NH2-FAD. 8-NH2-FAD-MCAD does not oxidize acyl-CoA, but the wavelength of the absorption maximum of the flavin is altered by acyl-CoAs binding)
Source tissue: kidney
Crystal structure: FT-IR spectroscopic studies. The hydrogen-bond enthalpy change responsible for the polarization on the transfer of the substrate from aqueous solution to the active site of enzyme is estimated to be 15 kcal/mol. The 1626 per cm band is noticeably weakened in the case of acyl-CoA with acyl chains longer than C12 which are poor substrates, suggesting that C(1) =O is likely to exist in multiple orientations in the active-site cavity, whence the band becomes obscured. A band identical to that of bound C8-CoA is observed in the case of C4-CoA which is a poor substrate, indicating the strong hydrogen bond at C(1)-O

Purevsuren, J.; Kobayashi, H.; Hasegawa, Y.; Mushimoto, Y.; Li, H.; Fukuda, S.; Shigematsu, Y.; Fukao, T.; Yamaguchi, S. A novel molecular aspect of Japanese patients with medium-chain acyl-CoA dehydrogenase deficiency (MCADD): c.449-452delCTGA is a common mutation in Japanese patients with MCADD (2009), Mol. Genet. Metab., 96, 77-79.
Organisms: Homo sapiens
Protein: Japanese patients with medium-chain acyl-CoA dehydrogenase deficiency
Variants: among 11 Japanese patients with medium-chain acyl-CoA dehydrogenase deficiency, mutation c.449-452delCTGA accounts for 45%. Seven of 10 independent patients carried at least one copy of the mutation. Phenotypes of homozygous patients with the c.449-452delCTGA mutation varied from asymtomatic to life-threatening metabolic decompensations
Application: medicine (among 11 Japanese patients with medium-chain acyl-CoA dehydrogenase deficiency, mutation c.449-452delCTGA accounts for 45%. Seven of 10 independent patients carried at least one copy of the mutation. Phenotypes of homozygous patients with the c.449-452delCTGA mutation varied from asymtomatic to life-threatening metabolic decompensations)

Goetzman, E.S. The regulation of acyl-CoA dehydrogenases in adipose tissue by rosiglitazone (2009), Obesity (Silver Spring), 17, 196-198.
Organisms: Mus musculus
Activators (+): rosiglitazone (treatment with 10 mg per kg and day increases acyl-CoA dehydrogenase expression and activity in both epididymal and inguinal white adipose tissue but not in brown adipose tissue, liver or muscle. The effect is the same in wild-type and PPAR-alpha knock-out mice)
Source tissue: white adipose tissue

Zeng, J.; Wu, L.; Zhang, X.; Liu, Y.; Deng, G.; Li, D. Oct-2-en-4-ynoyl-CoA as a specific inhibitor of acyl-CoA oxidase (2008), Org. Lett., 10, 4287-4290.
Organisms: Rattus norvegicus
Inhibitors (-): oct-2-yn-4-enoyl-CoA (pH-dependent inactivation)
Function: physiological function (involved in fatty acid oxidation, essential energy generation)
Localisation: mitochondrion
Names used: ACD; acyl-CoA dehydrogenase; MCAD; medium-chain acyl CoA dehydrogenase

Li, Z.; Zhai, Y.; Fang, J.; Zhou, Q.; Geng, Y.; Sun, F. Purification, crystallization and preliminary crystallographic analysis of very-long-chain acyl-CoA dehydrogenase from Caenorhabditis elegans (2010), Acta Crystallogr. Sect. F, 66, 426-430.
Organisms: Caenorhabditis elegans
Function: metabolism (acyl-CoA dehydrogenase catalyzes the first reaction step in mitochondrial fatty-acid beta-oxidation)

Sturm, M.; Herebian, D.; Mueller, M.; Laryea, M.D.; Spiekerkoetter, U. Functional effects of different medium-chain acyl-CoA dehydrogenase genotypes and identification of asymptomatic variants (2012), PLoS ONE, 7, e45110.
Organisms: Homo sapiens
Function: malfunction medium-chain acyl-CoA dehydrogenase deficiency (OMIM 201450) is the most common inherited disorder of fatty acid metabolism presenting with hypoglycaemia, hepatopathy and Reye-like symptoms during catabolism, genotyping and phenotypes, overview. Functional effects of different medium-chain acyl-CoA dehydrogenase genotypes and identification of asymptomatic variants
Variants: A1010C genotype, the naturally occuring mutation is involved in medium-chain acyl-CoA dehydrogenase deficiency; A533C genotype, the naturally occuring mutation is involved in medium-chain acyl-CoA dehydrogenase deficiency; A985G genotype, the naturally occuring mutation is involved in medium-chain acyl-CoA dehydrogenase deficiency, phenotype, overview; G127A genotype, the naturally occuring mutation is involved in medium-chain acyl-CoA dehydrogenase deficiency, not clearly associated with a clinical phenotype; G799A genotype, the naturally occuring mutation is involved in medium-chain acyl-CoA dehydrogenase deficiency; T1229G genotype, the naturally occuring mutation is involved in medium-chain acyl-CoA dehydrogenase deficiency; T199C genotype, the naturally occuring mutation is involved in medium-chain acyl-CoA dehydrogenase deficiency, not clearly associated with a clinical phenotype
Cloning: gene ACADM, DNA and amino acid sequence determination and analysis
Names used: MCAD
Organism: gene ACADM

Bonito, C.A.; Leandro, P.; Ventura, F.V.; Guedes, R.C. Insights into medium-chain acyl-CoA dehydrogenase structure by molecular dynamics simulations (2016), Chem. Biol. Drug Des., 88, 281-292 .
Organisms: Homo sapiens, Sus scrofa
Protein: ACADM (P11310) [Homo sapiens]; ACADM (P41367) [Sus scrofa]
Cofactors: FAD (FAD has an important structural role on the tetramer stability and also in maintaining the volume of the enzyme catalytic pockets. The presence of substrate changes the dynamics of the catalytic pockets and increases FAD affinity) [Homo sapiens, Sus scrofa]
Crystal structure: molecular dynamics simulation and comparison between the porcine MCAD and human MCAD structures. Both proteins are essentially similar [Homo sapiens, Sus scrofa]
Names used: ACADM [Homo sapiens, Sus scrofa]